Ortholog: chanoclavine-I aldehyde reductase
KEGG ortholog K19182
Symbol: FGAOX3
EC: 1.3.1.100

Reactions catalysed
  Dihydrochanoclavine-I aldehyde + NADP+ <=> Chanoclavine-I aldehyde + NADPH + H+ (R12090)

Pathways
  Indole alkaloid biosynthesis (map00901)
  Metabolic pathways (map01100)
  Biosynthesis of secondary metabolites (map01110)

Modules
  Fumigaclavine biosynthesis, chanoclavine-I aldehyde => fumigaclavine C (M00964)

Functional classification
  Enzymes > 1. Oxidoreductases > 1.3  Acting on the CH-CH group of donors > 1.3.1  With NAD+ or NADP+ as acceptor > 1.3.1.100  chanoclavine-I aldehyde reductase

References
  Wallwey C et al. Ergot alkaloid biosynthesis in Aspergillus fumigatus: Conversion of chanoclavine-I aldehyde to festuclavine by the festuclavine synthase FgaFS in the presence of the old yellow enzyme FgaOx3. Org Biomol Chem 8:3500-8 (2010) doi:10.1039/c003823g
